Curated chemical-gene interactions, Comparative Toxicogenomics Database
Organism: Mus musculus

The compound results in increased expression of protein:
- Ptgs2 (PMID 20335659)

Interactions in context:
- the compound inhibits the reaction [Hydrogen Peroxide results in increased cleavage of CASP3 protein] (PMID 20335659)

Effects on cell and tissue processes:
- the compound inhibits the reaction [Hydrogen Peroxide results in increased response to oxidative stress], in Kidney Medulla, Cells (PMID 20335659)

Compound: SRT2183 (MeSH C525423)
